Neuraminidase (gene NA, UniProt P06820, HMDBP14225)

Organism: Influenza A virus (A/Tokyo/3/1967(H2N2))
EC: 3.2.1.18
Specific function: Catalyzes the removal of terminal sialic acid residues from viral and cellular glycoconjugates. Cleaves off the terminal sialic acids on the glycosylated HA during virus budding to facilitate virus release. Additionally helps virus spread through the circulation by further removing sialic acids from the cell surface. These cleavages prevent self-aggregation and ensure the efficient spread of the progeny virus from cell to cell. Otherwise, infection would be limited to one round of replication. Described as a receptor-destroying enzyme because it cleaves a terminal sialic acid from the cellular receptors. May facilitate viral invasion of the upper airways by cleaving the sialic acid moieties on the mucin of the airway epithelial cells. Likely to plays a role in the budding process through its association with lipid rafts during intracellular transport. May additionally display a raft-association independent effect on budding. Plays a role in the determination of host range restriction on replication and virulence. Sialidase activity in late endosome/lysosome traffic seems to enhance virus replication.
Domains: Neur (PF00064)

Gene Ontology:
Biological process: carbohydrate metabolic process; viral budding from plasma membrane
Cellular component: host cell plasma membrane; virion membrane; integral to membrane
Molecular function: exo-alpha-(2->8)-sialidase activity; exo-alpha-(2->6)-sialidase activity; exo-alpha-(2->3)-sialidase activity; metal ion binding

References:
PMID 15380362, PMID 16192481, PMID 15567494, PMID 15744059, PMID 6203216, PMID 1920428, PMID 7844831, PMID 7880809